Ortholog: 23S rRNA pseudouridine955/2504/2580 synthase
KEGG ortholog K06179
Symbol: rluC
EC: 5.4.99.24

Functional classification
- KEGG Orthology (KO) > Brite Hierarchies > Protein families: genetic information processing > Ribosome biogenesis
- Enzymes > 5. Isomerases > 5.4  Intramolecular transferases > 5.4.99  Transferring other groups > 5.4.99.24  23S rRNA pseudouridine955/2504/2580 synthase
- Ribosome biogenesis > Prokaryotic type > rRNA modification factors > 23S rRNA modification factors

Genes in model organisms
- Escherichia coli K-12 MG1655: rluC
- Pseudomonas aeruginosa PAO1: rluC

Cross-references
- COG: COG0564
- GO: 0009982

References
- Ofengand J. Ribosomal RNA pseudouridines and pseudouridine synthases. FEBS Lett 514:17-25 (2002) PMID:11904174
- Corollo D et al. Crystallization and characterization of a fragment of pseudouridine synthase RluC from Escherichia coli. Acta Crystallogr D Biol Crystallogr 55:302-4 (1999) PMID:10089432
